MNXR202089: reaction in the MetaNetX namespace

Reaction: prostaglandin D2 [side 1] + 2 (S)-lactate [side 2] = prostaglandin D2 [side 2] + 2 (S)-lactate [side 1]
Mass and charge balanced. Transport between compartments.

The same reaction in each source database:
- Rhea 74403: prostaglandin D2(out) + 2 (S)-lactate(in) = prostaglandin D2(in) + 2 (S)-lactate(out)
